Automatic matches of the figure's words to Homo sapiens gene names (unchecked): ADCY7, ADCY4, ADCY8, ADCY9, ADCY10, ADCY6, ADCY2, ADCY5, ADCY3, KLK15, ADCY1, PES1

Caption: (a) Two-step scheme for metabolically engineering a cell surface with complementary chemical properties to bind to a custom-designed tissue engineering scaffold, as described in more detail in panels (b) and (c). (b) In the first step, chemical functional groups – thiol groups situated at the N-acyl position of the ManNAc analog Ac5ManNTGc – are metabolically incorporated into the sialic acid pathway and replace Neu5Ac (the natural form of sialic acid most commonly found on human cells) with the thiolated Sia5TGc (ThioGlycolyl) form of this sugar. (c) In the second step, the thiolated cells are incubated with a chemically compatible biomaterial – in this case PES. As negative controls, neither unmodified PES (i) or animated surfaces (ii) were expected to bind the metabolically engineered cells. By contrast, bio-orthogonal bonds form between the thiolated sialic acids found on the cell surface and (iii) gold coated or (iv) malemide-derivatized surfaces promote new modes of carbohydrate-based cell adhesion.
Paper: Designing a Binding Interface for Control of Cancer Cell Adhesion via 3D Topography and Metabolic Oligosaccharide Engineering. Jian Du, et al. Biomaterials. ;32(23):5427-5437. PMC3104123, Scheme 1
Pathway figure: Two-step scheme for metabolically engineering a cell surface with complementary chemical properties to bind to a custom-designed tissue engineering scaffold, as described in more detail in panels (b) and (c)
